Organism: Homo sapiens
Source: PhosphoSitePlus regulatory sites

Modified sites with a known effect (1):
- T454 phosphorylation: RPETDLEtPPVLFIP | process: transcription, inhibited | PMID 29702134

Protein: GRHL3 (grainyhead like transcription factor 3)
Protein type: DNA-binding; Transcription factor
UniProt: Q8TE85
